Pathway: glycine biosynthesis
Organism: Pyrococcus abyssi (strain GE5 / Orsay)

Class: Amino-acid biosynthesis

Sub-pathway: glycine from L-serine
Step 1 of 1: Serine hydroxymethyltransferase, gene glyA (PYRAB05150), UniProt Q9V1B2, EC 2.1.2.-
  Cofactors: pyridoxal 5'-phosphate
  Location: Cytoplasm
  Function: Catalyzes the reversible interconversion of serine and glycine with a modified folate serving as the one-carbon carrier. Also exhibits a pteridine-independent aldolase activity toward beta-hydroxyamino acids, producing glycine and aldehydes, via a retro-aldol mechanism.
  Evidence for the pathway: by sequence model
